Complex: HNRNPD(p45)-Zfp36l3 complex
Organism: Mammalia
Source: CORUM 5.0

Subunits:
- HNRNPD
- Zfp36l3